TRAIL signaling pathway
Signed pathway graph from NCI-PID. Organism: Homo sapiens.

TRAIL (trimer) activates or gives rise to (+) ERK1-2-active; PI3K Class IA family
RIPK1 activates or gives rise to (+) RIP (cleaved)
TRAIL/TRAILR4 is a complex of TRAILR4 (trimer), TRAIL (trimer)
TRAIL/TRAILR4 promotes (+) positive regulation of NF-kappaB transcription factor activity (process); JNK cascade (process)
ERK1-2 activates or gives rise to (+) ERK1-2-active
TRAIL/TRAILR1 is a complex of TRAILR1 (trimer), TRAIL (trimer)
TRAIL/TRAILR1/FADD is a complex of FADD, TRAIL/TRAILR1
TRAIL/TRAILR1/FADD/TRADD/RIP is a complex of RIPK1, TRADD, TRAIL/TRAILR1/FADD
TRAIL/TRAILR1/FADD/TRADD/RIP activates or gives rise to (+) IKK complex
TRAIL/TRAILR1/FADD/TRADD/RIP/TRAF2 is a complex of TRAF2, TRAIL/TRAILR1/FADD/TRADD/RIP
TRAIL/TRAILR1/FADD/TRADD/RIP/TRAF2 activates or gives rise to (+) MEKK1
TRAIL/TRAILR1/DAP3/GTP is a complex of DAP3/GTP, TRAIL/TRAILR1
TRAIL/TRAILR1/DAP3/GTP/FADD is a complex of FADD, TRAIL/TRAILR1/DAP3/GTP
TRAIL/TRAILR2 is a complex of TRAILR2 (trimer), TRAIL (trimer)
TRAIL/TRAILR2 activates or gives rise to (+) ASM
TRAIL/TRAILR2/FADD is a complex of FADD, TRAIL/TRAILR2
TRAIL/TRAILR2/FADD/TRADD/RIP is a complex of RIPK1, TRADD, TRAIL/TRAILR2/FADD
TRAIL/TRAILR2/FADD/TRADD/RIP activates or gives rise to (+) IKK complex
TRAIL/TRAILR2/FADD/TRADD/RIP/TRAF2 is a complex of TRAF2, TRAIL/TRAILR2/FADD/TRADD/RIP
TRAIL/TRAILR2/FADD/TRADD/RIP/TRAF2 activates or gives rise to (+) MEKK1
MEKK1 activates or gives rise to (+) MAP2K4
MAP2K4 activates or gives rise to (+) MAPK8
Caspase 10 (tetramer) is a complex of TRAILR4 (trimer), TRAIL/TRAILR2/FADD, TRAIL/TRAILR1/FADD, CASP10
Caspase 8 (tetramer) is a complex of TRAIL/TRAILR2/FADD, ERK1-2-active, CFLAR, TRAIL/TRAILR1/DAP3/GTP/FADD, CASP8
Caspase 8 (tetramer) activates or gives rise to (+) RIP (cleaved)
TRAIL/TRAILR3 is a complex of TRAILR3 (trimer), TRAIL (trimer)
negative regulation of caspase activity activates or gives rise to (+) IKK complex
response to oxidative stress activates or gives rise to (+) ASM
ASM activates or gives rise to (+) ceramide
sphingomyelin activates or gives rise to (+) ceramide
ceramide promotes (+) cell death (process)

Genes (11): CASP10, CASP8, CFLAR, DAP3, FADD, MAP2K4, MAP3K1, MAPK8, RIPK1, TRADD, TRAF2